A biochemical reaction

Equation
ATP + 3-Amino-2-hydroxy-4-methoxybenzoate + Nitrite <=> AMP + Diphosphate + Cremeomycin + H2O

Compounds
- H2O (C00001, H2O)
- ATP (C00002, C10H16N5O13P3)
- Diphosphate (C00013, H4P2O7)
- AMP (C00020, C10H14N5O7P)
- Nitrite (C00088, HNO2)
- Cremeomycin (C22416, C8H6N2O4)
- 3-Amino-2-hydroxy-4-methoxybenzoate (C22425, C8H9NO4)

Pathways
- Biosynthesis of various antibiotics (map00998)
- Metabolic pathways (map01100)
- Biosynthesis of secondary metabolites (map01110)

Modules
- Cremeomycin biosynthesis, aspartate/3,4-AHBA => cremeomycin (M00951)

This reaction is 3-amino-2-hydroxy-4-methoxybenzoate:nitrite ligase (AMP-forming).
KEGG reaction R12943

Enzymes
- 3-amino-2-hydroxy-4-methoxybenzoate diazotase (EC 6.7.1.1)

Orthologs
- 3-amino-2-hydroxy-4-methoxybenzoate diazotase (creM, K25598)
